RHEA:59548: N,N',N''-triacetylchitotriose + O2 = N,N',N''-triacetylchitotriono-1,5-lactone + H2O2

Left side:
- N,N',N''-triacetylchitotriose: CHEBI:143141; formula C24H41N3O16, charge 0; SMILES CC(=O)N[C@H]1[C@H](O[C@H]2[C@H](O)[C@@H](NC(C)=O)C(O)O[C@@H]2CO)O[C@H](CO)[C@@H](O[C@@H]2O[C@H](CO)[C@@H](O)[C@H](O)[C@H]2NC(C)=O)[C@@H]1O
- O2 [dioxygen]: CHEBI:15379; formula O2, charge 0; SMILES O=O
Right side:
- N,N',N''-triacetylchitotriono-1,5-lactone: CHEBI:143144; formula C24H39N3O16, charge 0; SMILES CC(=O)N[C@H]1[C@H](O[C@H]2[C@H](O)[C@@H](NC(C)=O)C(=O)O[C@@H]2CO)O[C@H](CO)[C@@H](O[C@@H]2O[C@H](CO)[C@@H](O)[C@H](O)[C@H]2NC(C)=O)[C@@H]1O
- H2O2 [hydrogen peroxide]: CHEBI:16240; formula H2O2, charge 0; SMILES OO
Reaction SMILES (left to right): CC(=O)N[C@H]1[C@H](O[C@H]2[C@H](O)[C@@H](NC(C)=O)C(O)O[C@@H]2CO)O[C@H](CO)[C@@H](O[C@@H]2O[C@H](CO)[C@@H](O)[C@H](O)[C@H]2NC(C)=O)[C@@H]1O.O=O>>CC(=O)N[C@H]1[C@H](O[C@H]2[C@H](O)[C@@H](NC(C)=O)C(=O)O[C@@H]2CO)O[C@H](CO)[C@@H](O[C@@H]2O[C@H](CO)[C@@H](O)[C@H](O)[C@H]2NC(C)=O)[C@@H]1O.[H]OO[H]
Status: approved, chemically balanced.

Enzymes curated in Swiss-Prot (1 proteins, 1 organisms):
- Gibberella zeae (strain ATCC MYA-4620 / CBS 123657 / FGSC 9075 / NRRL 31084 / PH-1) (Wheat head blight fungus) (Fusarium graminearum): chitO, Chitooligosaccharide oxidase (I1S2K2; experimental; PMID:17900572)

Literature: PMID:17900572
